A KEGG module

Reaction steps:
1) L-Proline => (S)-1-Pyrroline-5-carboxylate. L-Proline + Quinone <=> (S)-1-Pyrroline-5-carboxylate + Hydroquinone (R01253, EC 1.5.5.2); catalysed by proline dehydrogenase (PRODH, fadM, K00318), RHH-type transcriptional regulator, proline utilization regulon repressor / proline dehydrogenase / delta 1-pyrroline-5-carboxylate dehydrogenase (putA, K13821). Genes: human PRODH; budding yeast PUT1; Arabidopsis ERD5, AT5G38710; E. coli putA.
2) (S)-1-Pyrroline-5-carboxylate => L-Glutamate 5-semialdehyde. L-Glutamate 5-semialdehyde <=> (S)-1-Pyrroline-5-carboxylate + H2O (R03314).
3) L-Glutamate 5-semialdehyde => L-Glutamate. L-Glutamate 5-semialdehyde + NADP+ + H2O <=> L-Glutamate + NADPH + H+ (R13148, EC 1.2.1.88); catalysed by 1-pyrroline-5-carboxylate dehydrogenase (K00294), RHH-type transcriptional regulator, proline utilization regulon repressor / proline dehydrogenase / delta 1-pyrroline-5-carboxylate dehydrogenase (putA, K13821). Genes: human ALDH4A1; budding yeast PUT2; Arabidopsis ALDH12A1; E. coli putA.

Required orthologs, block by block:
1) [proline dehydrogenase (PRODH, fadM, K00318), then 1-pyrroline-5-carboxylate dehydrogenase (K00294)] or RHH-type transcriptional regulator, proline utilization regulon repressor / proline dehydrogenase / delta 1-pyrroline-5-carboxylate dehydrogenase (putA, K13821)

Logical definition:
((K00318 K00294),K13821)

This module is Proline degradation, proline => glutamate.
KEGG module M00970
Type: Pathway module

Pathways:
- Arginine and proline metabolism (map00330)
- Metabolic pathways (map01100)
